Purine metabolism (part 2 of 2)
Mus musculus pathway, WikiPathways WP2185
Classified as: purine metabolic pathway; de novo purine biosynthetic pathway; purine biosynthetic pathway

- Nt5m: Original kegg element: gene;186;mmu:103850 mmu:107569 mmu:230718 mmu:23959 mmu:50773 mmu:70881 mmu:76952
- Rrm2: Original kegg element: gene;133;mmu:20133 mmu:20135 mmu:382985
- Polr3f: Original kegg element: gene;241;mmu:100043714 mmu:100046796 mmu:20016 mmu:20017 mmu:20018 mmu:20019 mmu:20020 mmu:20021 mmu:20022 mmu:218832 mmu:231329 mmu:245841 mmu:26939 mmu:625405 mmu:64424 mmu:66136 mmu:66420 mmu:66491 mmu:67005 mmu:67065 mmu:67486 mmu:67710 mmu:69241 mmu:69833 mmu:69870 mmu:69920 mmu:70408 mmu:70428 mmu:74414 mmu:78929
- Paics: Original kegg element: gene;162;mmu:67054
- Ada: Original kegg element: gene;187;mmu:11486
- Nt5e: Original kegg element: gene;192;mmu:103850 mmu:107569 mmu:230718 mmu:23959 mmu:50773 mmu:70881 mmu:76952
- Pole: Original kegg element: gene;244;mmu:18968 mmu:18969 mmu:18971 mmu:18972 mmu:18973 mmu:18974 mmu:19075 mmu:19076 mmu:59001 mmu:66979 mmu:67967 mmu:69745
- Polr3c: Original kegg element: gene;168;mmu:100043714 mmu:100046796 mmu:20016 mmu:20017 mmu:20018 mmu:20019 mmu:20020 mmu:20021 mmu:20022 mmu:218832 mmu:231329 mmu:245841 mmu:26939 mmu:625405 mmu:64424 mmu:66136 mmu:66420 mmu:66491 mmu:67005 mmu:67065 mmu:67486 mmu:67710 mmu:69241 mmu:69833 mmu:69870 mmu:69920 mmu:70408 mmu:70428 mmu:74414 mmu:78929
- Aprt: Original kegg element: gene;184;mmu:11821
- Polr2l: Original kegg element: gene;241;mmu:100043714 mmu:100046796 mmu:20016 mmu:20017 mmu:20018 mmu:20019 mmu:20020 mmu:20021 mmu:20022 mmu:218832 mmu:231329 mmu:245841 mmu:26939 mmu:625405 mmu:64424 mmu:66136 mmu:66420 mmu:66491 mmu:67005 mmu:67065 mmu:67486 mmu:67710 mmu:69241 mmu:69833 mmu:69870 mmu:69920 mmu:70408 mmu:70428 mmu:74414 mmu:78929
- Pole4: Original kegg element: gene;170;mmu:18968 mmu:18969 mmu:18971 mmu:18972 mmu:18973 mmu:18974 mmu:19075 mmu:19076 mmu:59001 mmu:66979 mmu:67967 mmu:69745
- Adcy8: Original kegg element: gene;297;mmu:104110 mmu:104111 mmu:11512 mmu:11513 mmu:11514 mmu:11515 mmu:210044 mmu:224129 mmu:271639 mmu:432530
- Pde3a: Original kegg element: gene;165;mmu:110385 mmu:18573 mmu:18574 mmu:18575 mmu:18576 mmu:18577 mmu:18578 mmu:18583 mmu:18584 mmu:207728 mmu:218461 mmu:238871 mmu:23984 mmu:241489 mmu:29863 mmu:54611
- Gart: Original kegg element: gene;156;mmu:14450
- Nt5c1a: Original kegg element: gene;192;mmu:103850 mmu:107569 mmu:230718 mmu:23959 mmu:50773 mmu:70881 mmu:76952
- Pold2: Original kegg element: gene;170;mmu:18968 mmu:18969 mmu:18971 mmu:18972 mmu:18973 mmu:18974 mmu:19075 mmu:19076 mmu:59001 mmu:66979 mmu:67967 mmu:69745
- Prim1: Original kegg element: gene;244;mmu:18968 mmu:18969 mmu:18971 mmu:18972 mmu:18973 mmu:18974 mmu:19075 mmu:19076 mmu:59001 mmu:66979 mmu:67967 mmu:69745
- Nt5c2: Original kegg element: gene;192;mmu:103850 mmu:107569 mmu:230718 mmu:23959 mmu:50773 mmu:70881 mmu:76952
- Entpd1: Original kegg element: gene;177;mmu:12495 mmu:215446 mmu:72090
- Pold4: Original kegg element: gene;244;mmu:18968 mmu:18969 mmu:18971 mmu:18972 mmu:18973 mmu:18974 mmu:19075 mmu:19076 mmu:59001 mmu:66979 mmu:67967 mmu:69745
- Rrm2b: Original kegg element: gene;176;mmu:20133 mmu:20135 mmu:382985
- Adcy5: Original kegg element: gene;166;mmu:104110 mmu:104111 mmu:11512 mmu:11513 mmu:11514 mmu:11515 mmu:210044 mmu:224129 mmu:271639 mmu:432530
- Pold1: Original kegg element: gene;170;mmu:18968 mmu:18969 mmu:18971 mmu:18972 mmu:18973 mmu:18974 mmu:19075 mmu:19076 mmu:59001 mmu:66979 mmu:67967 mmu:69745
- Pnp: Original kegg element: gene;240;mmu:18950 mmu:667034
- Polr2j: Original kegg element: gene;241;mmu:100043714 mmu:100046796 mmu:20016 mmu:20017 mmu:20018 mmu:20019 mmu:20020 mmu:20021 mmu:20022 mmu:218832 mmu:231329 mmu:245841 mmu:26939 mmu:625405 mmu:64424 mmu:66136 mmu:66420 mmu:66491 mmu:67005 mmu:67065 mmu:67486 mmu:67710 mmu:69241 mmu:69833 mmu:69870 mmu:69920 mmu:70408 mmu:70428 mmu:74414 mmu:78929
- Pde6d: Original kegg element: gene;245;mmu:110385 mmu:110855 mmu:18573 mmu:18574 mmu:18575 mmu:18576 mmu:18577 mmu:18578 mmu:18582 mmu:18583 mmu:18584 mmu:18585 mmu:18587 mmu:18588 mmu:207728 mmu:218461 mmu:225600 mmu:238871 mmu:23984 mmu:241489 mmu:242202 mmu:29863 mmu:54611 mmu:78600
- Nme3: Original kegg element: gene;293;mmu:171567 mmu:18102 mmu:18103 mmu:54369 mmu:56520 mmu:75533 mmu:79059
- Gmps: Original kegg element: gene;203;mmu:229363
- Papss2: Original kegg element: gene;249;mmu:23971 mmu:23972
- Nme3: Original kegg element: gene;198;mmu:171567 mmu:18102 mmu:18103 mmu:54369 mmu:56520 mmu:75533 mmu:79059
- Pde2a: Original kegg element: gene;245;mmu:110385 mmu:110855 mmu:18573 mmu:18574 mmu:18575 mmu:18576 mmu:18577 mmu:18578 mmu:18582 mmu:18583 mmu:18584 mmu:18585 mmu:18587 mmu:18588 mmu:207728 mmu:218461 mmu:225600 mmu:238871 mmu:23984 mmu:241489 mmu:242202 mmu:29863 mmu:54611 mmu:78600
- DNA-directed RNA polymerases I (Gm14567): Original kegg element: gene;241;mmu:100043714 mmu:100046796 mmu:20016 mmu:20017 mmu:20018 mmu:20019 mmu:20020 mmu:20021 mmu:20022 mmu:218832 mmu:231329 mmu:245841 mmu:26939 mmu:625405 mmu:64424 mmu:66136 mmu:66420 mmu:66491 mmu:67005 mmu:67065 mmu:67486 mmu:67710 mmu:69241 mmu:69833 mmu:69870 mmu:69920 mmu:70408 mmu:70428 mmu:74414 mmu:78929
- [Alanine, aspartate and glutamate metabolism]: Original kegg element: map;147;path:mmu00250
- Ak7: Original kegg element: gene;178;mmu:11636 mmu:11637 mmu:11639 mmu:229949 mmu:78801
- Nme6: Original kegg element: gene;198;mmu:171567 mmu:18102 mmu:18103 mmu:54369 mmu:56520 mmu:75533 mmu:79059
- Ak7: Original kegg element: gene;285;mmu:11636 mmu:11637 mmu:11639 mmu:229949 mmu:78801
- Nt5c2: Original kegg element: gene;239;mmu:103850 mmu:107569 mmu:230718 mmu:23959 mmu:50773 mmu:70881 mmu:76952
- Papss2: Original kegg element: gene;250;mmu:23971 mmu:23972
- Gucy2e: Original kegg element: gene;243;mmu:14917 mmu:14918 mmu:14919 mmu:18160 mmu:230103 mmu:234889 mmu:239134 mmu:245650 mmu:54195 mmu:60596
- Entpd8: Original kegg element: gene;197;mmu:12495 mmu:215446 mmu:72090
- Adssl1 (Adss1): Original kegg element: gene;180;mmu:11565 mmu:11566
- Nme1: Original kegg element: gene;174;mmu:171567 mmu:18102 mmu:18103 mmu:54369 mmu:56520 mmu:75533 mmu:79059
- Adcy9: Original kegg element: gene;166;mmu:104110 mmu:104111 mmu:11512 mmu:11513 mmu:11514 mmu:11515 mmu:210044 mmu:224129 mmu:271639 mmu:432530
- Aprt: Original kegg element: gene;302;mmu:11821
- Pold3: Original kegg element: gene;244;mmu:18968 mmu:18969 mmu:18971 mmu:18972 mmu:18973 mmu:18974 mmu:19075 mmu:19076 mmu:59001 mmu:66979 mmu:67967 mmu:69745
- Rrm2: Original kegg element: gene;176;mmu:20133 mmu:20135 mmu:382985
- Hprt (Hprt1): Original kegg element: gene;206;mmu:15452
- Gm13015: Original kegg element: gene;168;mmu:100043714 mmu:100046796 mmu:20016 mmu:20017 mmu:20018 mmu:20019 mmu:20020 mmu:20021 mmu:20022 mmu:218832 mmu:231329 mmu:245841 mmu:26939 mmu:625405 mmu:64424 mmu:66136 mmu:66420 mmu:66491 mmu:67005 mmu:67065 mmu:67486 mmu:67710 mmu:69241 mmu:69833 mmu:69870 mmu:69920 mmu:70408 mmu:70428 mmu:74414 mmu:78929
- Gart: Original kegg element: gene;157;mmu:14450
- Polr1b: Original kegg element: gene;168;mmu:100043714 mmu:100046796 mmu:20016 mmu:20017 mmu:20018 mmu:20019 mmu:20020 mmu:20021 mmu:20022 mmu:218832 mmu:231329 mmu:245841 mmu:26939 mmu:625405 mmu:64424 mmu:66136 mmu:66420 mmu:66491 mmu:67005 mmu:67065 mmu:67486 mmu:67710 mmu:69241 mmu:69833 mmu:69870 mmu:69920 mmu:70408 mmu:70428 mmu:74414 mmu:78929
- Entpd3: Original kegg element: gene;204;mmu:12495 mmu:215446 mmu:72090
- Adsl: Original kegg element: gene;160;mmu:11564
- Uox: Original kegg element: gene;223;mmu:22262
- Guk1: Original kegg element: gene;217;mmu:14923
- Nt5m: Original kegg element: gene;182;mmu:103850 mmu:107569 mmu:230718 mmu:23959 mmu:50773 mmu:70881 mmu:76952
- Ak1: Original kegg element: gene;285;mmu:11636 mmu:11637 mmu:11639 mmu:229949 mmu:78801
- Polr2j: Original kegg element: gene;168;mmu:100043714 mmu:100046796 mmu:20016 mmu:20017 mmu:20018 mmu:20019 mmu:20020 mmu:20021 mmu:20022 mmu:218832 mmu:231329 mmu:245841 mmu:26939 mmu:625405 mmu:64424 mmu:66136 mmu:66420 mmu:66491 mmu:67005 mmu:67065 mmu:67486 mmu:67710 mmu:69241 mmu:69833 mmu:69870 mmu:69920 mmu:70408 mmu:70428 mmu:74414 mmu:78929
- Pklr: Original kegg element: gene;298;mmu:18746 mmu:18770
- Polr1d: Original kegg element: gene;168;mmu:100043714 mmu:100046796 mmu:20016 mmu:20017 mmu:20018 mmu:20019 mmu:20020 mmu:20021 mmu:20022 mmu:218832 mmu:231329 mmu:245841 mmu:26939 mmu:625405 mmu:64424 mmu:66136 mmu:66420 mmu:66491 mmu:67005 mmu:67065 mmu:67486 mmu:67710 mmu:69241 mmu:69833 mmu:69870 mmu:69920 mmu:70408 mmu:70428 mmu:74414 mmu:78929
- Gucy1a3 (Gucy1a1): Original kegg element: gene;243;mmu:14917 mmu:14918 mmu:14919 mmu:18160 mmu:230103 mmu:234889 mmu:239134 mmu:245650 mmu:54195 mmu:60596
- Polr3g: Original kegg element: gene;241;mmu:100043714 mmu:100046796 mmu:20016 mmu:20017 mmu:20018 mmu:20019 mmu:20020 mmu:20021 mmu:20022 mmu:218832 mmu:231329 mmu:245841 mmu:26939 mmu:625405 mmu:64424 mmu:66136 mmu:66420 mmu:66491 mmu:67005 mmu:67065 mmu:67486 mmu:67710 mmu:69241 mmu:69833 mmu:69870 mmu:69920 mmu:70408 mmu:70428 mmu:74414 mmu:78929
- Polr2d: Original kegg element: gene;168;mmu:100043714 mmu:100046796 mmu:20016 mmu:20017 mmu:20018 mmu:20019 mmu:20020 mmu:20021 mmu:20022 mmu:218832 mmu:231329 mmu:245841 mmu:26939 mmu:625405 mmu:64424 mmu:66136 mmu:66420 mmu:66491 mmu:67005 mmu:67065 mmu:67486 mmu:67710 mmu:69241 mmu:69833 mmu:69870 mmu:69920 mmu:70408 mmu:70428 mmu:74414 mmu:78929
- Ada: Original kegg element: gene;193;mmu:11486
- Nt5e: Original kegg element: gene;239;mmu:103850 mmu:107569 mmu:230718 mmu:23959 mmu:50773 mmu:70881 mmu:76952
- Nme2: Original kegg element: gene;174;mmu:171567 mmu:18102 mmu:18103 mmu:54369 mmu:56520 mmu:75533 mmu:79059
- Gucy2d: Original kegg element: gene;243;mmu:14917 mmu:14918 mmu:14919 mmu:18160 mmu:230103 mmu:234889 mmu:239134 mmu:245650 mmu:54195 mmu:60596
- Itpa: Original kegg element: gene;259;mmu:16434
- Adcy1: Original kegg element: gene;297;mmu:104110 mmu:104111 mmu:11512 mmu:11513 mmu:11514 mmu:11515 mmu:210044 mmu:224129 mmu:271639 mmu:432530
- [Urea cycle and metabolism of amino groups]: Original kegg element: map;254;path:map00220
- Pole3: Original kegg element: gene;244;mmu:18968 mmu:18969 mmu:18971 mmu:18972 mmu:18973 mmu:18974 mmu:19075 mmu:19076 mmu:59001 mmu:66979 mmu:67967 mmu:69745
- Pklr: Original kegg element: gene;299;mmu:18746 mmu:18770
- Polr3c: Original kegg element: gene;241;mmu:100043714 mmu:100046796 mmu:20016 mmu:20017 mmu:20018 mmu:20019 mmu:20020 mmu:20021 mmu:20022 mmu:218832 mmu:231329 mmu:245841 mmu:26939 mmu:625405 mmu:64424 mmu:66136 mmu:66420 mmu:66491 mmu:67005 mmu:67065 mmu:67486 mmu:67710 mmu:69241 mmu:69833 mmu:69870 mmu:69920 mmu:70408 mmu:70428 mmu:74414 mmu:78929
- Ak4: Original kegg element: gene;178;mmu:11636 mmu:11637 mmu:11639 mmu:229949 mmu:78801
- Nt5m: Original kegg element: gene;210;mmu:103850 mmu:107569 mmu:230718 mmu:23959 mmu:50773 mmu:70881 mmu:76952
- Nme6: Original kegg element: gene;293;mmu:171567 mmu:18102 mmu:18103 mmu:54369 mmu:56520 mmu:75533 mmu:79059
- Papss1: Original kegg element: gene;249;mmu:23971 mmu:23972
- Gm15210 (Impdh2): Original kegg element: gene;201;mmu:100042069 mmu:23917 mmu:23918
- Prim1: Original kegg element: gene;170;mmu:18968 mmu:18969 mmu:18971 mmu:18972 mmu:18973 mmu:18974 mmu:19075 mmu:19076 mmu:59001 mmu:66979 mmu:67967 mmu:69745
- Dck: Original kegg element: gene;309;mmu:13178
- Pole4: Original kegg element: gene;244;mmu:18968 mmu:18969 mmu:18971 mmu:18972 mmu:18973 mmu:18974 mmu:19075 mmu:19076 mmu:59001 mmu:66979 mmu:67967 mmu:69745
- Pde4b: Original kegg element: gene;165;mmu:110385 mmu:18573 mmu:18574 mmu:18575 mmu:18576 mmu:18577 mmu:18578 mmu:18583 mmu:18584 mmu:207728 mmu:218461 mmu:238871 mmu:23984 mmu:241489 mmu:29863 mmu:54611
- Entpd6: Original kegg element: gene;303;mmu:12497 mmu:12499 mmu:67464 mmu:76025
- Rrm1: Original kegg element: gene;133;mmu:20133 mmu:20135 mmu:382985
- Pde4c: Original kegg element: gene;245;mmu:110385 mmu:110855 mmu:18573 mmu:18574 mmu:18575 mmu:18576 mmu:18577 mmu:18578 mmu:18582 mmu:18583 mmu:18584 mmu:18585 mmu:18587 mmu:18588 mmu:207728 mmu:218461 mmu:225600 mmu:238871 mmu:23984 mmu:241489 mmu:242202 mmu:29863 mmu:54611 mmu:78600
- Entpd1: Original kegg element: gene;197;mmu:12495 mmu:215446 mmu:72090
- Entpd3: Original kegg element: gene;177;mmu:12495 mmu:215446 mmu:72090
- Entpd1: Original kegg element: gene;204;mmu:12495 mmu:215446 mmu:72090
- Polr1a: Original kegg element: gene;168;mmu:100043714 mmu:100046796 mmu:20016 mmu:20017 mmu:20018 mmu:20019 mmu:20020 mmu:20021 mmu:20022 mmu:218832 mmu:231329 mmu:245841 mmu:26939 mmu:625405 mmu:64424 mmu:66136 mmu:66420 mmu:66491 mmu:67005 mmu:67065 mmu:67486 mmu:67710 mmu:69241 mmu:69833 mmu:69870 mmu:69920 mmu:70408 mmu:70428 mmu:74414 mmu:78929
- Nme5: Original kegg element: gene;293;mmu:171567 mmu:18102 mmu:18103 mmu:54369 mmu:56520 mmu:75533 mmu:79059
- Impdh2: Original kegg element: gene;201;mmu:100042069 mmu:23917 mmu:23918
- Polr2e: Original kegg element: gene;168;mmu:100043714 mmu:100046796 mmu:20016 mmu:20017 mmu:20018 mmu:20019 mmu:20020 mmu:20021 mmu:20022 mmu:218832 mmu:231329 mmu:245841 mmu:26939 mmu:625405 mmu:64424 mmu:66136 mmu:66420 mmu:66491 mmu:67005 mmu:67065 mmu:67486 mmu:67710 mmu:69241 mmu:69833 mmu:69870 mmu:69920 mmu:70408 mmu:70428 mmu:74414 mmu:78929
- [Pentose phosphate pathway]: Original kegg element: map;148;path:mmu00030
- Pde4d: Original kegg element: gene;165;mmu:110385 mmu:18573 mmu:18574 mmu:18575 mmu:18576 mmu:18577 mmu:18578 mmu:18583 mmu:18584 mmu:207728 mmu:218461 mmu:238871 mmu:23984 mmu:241489 mmu:29863 mmu:54611
- Nme4: Original kegg element: gene;174;mmu:171567 mmu:18102 mmu:18103 mmu:54369 mmu:56520 mmu:75533 mmu:79059
- Adcy2: Original kegg element: gene;297;mmu:104110 mmu:104111 mmu:11512 mmu:11513 mmu:11514 mmu:11515 mmu:210044 mmu:224129 mmu:271639 mmu:432530
- Nme3: Original kegg element: gene;174;mmu:171567 mmu:18102 mmu:18103 mmu:54369 mmu:56520 mmu:75533 mmu:79059
- Adcy10: Original kegg element: gene;297;mmu:104110 mmu:104111 mmu:11512 mmu:11513 mmu:11514 mmu:11515 mmu:210044 mmu:224129 mmu:271639 mmu:432530
- Prps1l1: Original kegg element: gene;153;mmu:110639 mmu:19139 mmu:328099 mmu:75456
- Gucy2c: Original kegg element: gene;243;mmu:14917 mmu:14918 mmu:14919 mmu:18160 mmu:230103 mmu:234889 mmu:239134 mmu:245650 mmu:54195 mmu:60596
- Pole3: Original kegg element: gene;170;mmu:18968 mmu:18969 mmu:18971 mmu:18972 mmu:18973 mmu:18974 mmu:19075 mmu:19076 mmu:59001 mmu:66979 mmu:67967 mmu:69745
- Nudt5: Original kegg element: gene;280;mmu:53893 mmu:66358 mmu:74167
- Polr3h: Original kegg element: gene;241;mmu:100043714 mmu:100046796 mmu:20016 mmu:20017 mmu:20018 mmu:20019 mmu:20020 mmu:20021 mmu:20022 mmu:218832 mmu:231329 mmu:245841 mmu:26939 mmu:625405 mmu:64424 mmu:66136 mmu:66420 mmu:66491 mmu:67005 mmu:67065 mmu:67486 mmu:67710 mmu:69241 mmu:69833 mmu:69870 mmu:69920 mmu:70408 mmu:70428 mmu:74414 mmu:78929
- Nt5c: Original kegg element: gene;182;mmu:103850 mmu:107569 mmu:230718 mmu:23959 mmu:50773 mmu:70881 mmu:76952
- Urad: Original kegg element: gene;429;mmu:231903
- Prps2: Original kegg element: gene;153;mmu:110639 mmu:19139 mmu:328099 mmu:75456
- Polr2l: Original kegg element: gene;168;mmu:100043714 mmu:100046796 mmu:20016 mmu:20017 mmu:20018 mmu:20019 mmu:20020 mmu:20021 mmu:20022 mmu:218832 mmu:231329 mmu:245841 mmu:26939 mmu:625405 mmu:64424 mmu:66136 mmu:66420 mmu:66491 mmu:67005 mmu:67065 mmu:67486 mmu:67710 mmu:69241 mmu:69833 mmu:69870 mmu:69920 mmu:70408 mmu:70428 mmu:74414 mmu:78929
- Nt5c: Original kegg element: gene;239;mmu:103850 mmu:107569 mmu:230718 mmu:23959 mmu:50773 mmu:70881 mmu:76952
- Polr1b: Original kegg element: gene;241;mmu:100043714 mmu:100046796 mmu:20016 mmu:20017 mmu:20018 mmu:20019 mmu:20020 mmu:20021 mmu:20022 mmu:218832 mmu:231329 mmu:245841 mmu:26939 mmu:625405 mmu:64424 mmu:66136 mmu:66420 mmu:66491 mmu:67005 mmu:67065 mmu:67486 mmu:67710 mmu:69241 mmu:69833 mmu:69870 mmu:69920 mmu:70408 mmu:70428 mmu:74414 mmu:78929
- Polr2i: Original kegg element: gene;241;mmu:100043714 mmu:100046796 mmu:20016 mmu:20017 mmu:20018 mmu:20019 mmu:20020 mmu:20021 mmu:20022 mmu:218832 mmu:231329 mmu:245841 mmu:26939 mmu:625405 mmu:64424 mmu:66136 mmu:66420 mmu:66491 mmu:67005 mmu:67065 mmu:67486 mmu:67710 mmu:69241 mmu:69833 mmu:69870 mmu:69920 mmu:70408 mmu:70428 mmu:74414 mmu:78929
- Nme1: Original kegg element: gene;175;mmu:171567 mmu:18102 mmu:18103 mmu:54369 mmu:56520 mmu:75533 mmu:79059
- Pnp2: Original kegg element: gene;240;mmu:18950 mmu:667034
- Nt5c2: Original kegg element: gene;182;mmu:103850 mmu:107569 mmu:230718 mmu:23959 mmu:50773 mmu:70881 mmu:76952
- Nt5m: Original kegg element: gene;239;mmu:103850 mmu:107569 mmu:230718 mmu:23959 mmu:50773 mmu:70881 mmu:76952
- Polr3k: Original kegg element: gene;241;mmu:100043714 mmu:100046796 mmu:20016 mmu:20017 mmu:20018 mmu:20019 mmu:20020 mmu:20021 mmu:20022 mmu:218832 mmu:231329 mmu:245841 mmu:26939 mmu:625405 mmu:64424 mmu:66136 mmu:66420 mmu:66491 mmu:67005 mmu:67065 mmu:67486 mmu:67710 mmu:69241 mmu:69833 mmu:69870 mmu:69920 mmu:70408 mmu:70428 mmu:74414 mmu:78929
- Ak5: Original kegg element: gene;285;mmu:11636 mmu:11637 mmu:11639 mmu:229949 mmu:78801
- Cant1: Original kegg element: gene;303;mmu:12497 mmu:12499 mmu:67464 mmu:76025
- Polr3gl: Original kegg element: gene;168;mmu:100043714 mmu:100046796 mmu:20016 mmu:20017 mmu:20018 mmu:20019 mmu:20020 mmu:20021 mmu:20022 mmu:218832 mmu:231329 mmu:245841 mmu:26939 mmu:625405 mmu:64424 mmu:66136 mmu:66420 mmu:66491 mmu:67005 mmu:67065 mmu:67486 mmu:67710 mmu:69241 mmu:69833 mmu:69870 mmu:69920 mmu:70408 mmu:70428 mmu:74414 mmu:78929
- Nt5c2: Original kegg element: gene;210;mmu:103850 mmu:107569 mmu:230718 mmu:23959 mmu:50773 mmu:70881 mmu:76952
- Nt5e: Original kegg element: gene;215;mmu:103850 mmu:107569 mmu:230718 mmu:23959 mmu:50773 mmu:70881 mmu:76952
- Entpd6: Original kegg element: gene;205;mmu:12497 mmu:12499 mmu:67464 mmu:76025
- Nme3: Original kegg element: gene;175;mmu:171567 mmu:18102 mmu:18103 mmu:54369 mmu:56520 mmu:75533 mmu:79059
- Polr3b: Original kegg element: gene;241;mmu:100043714 mmu:100046796 mmu:20016 mmu:20017 mmu:20018 mmu:20019 mmu:20020 mmu:20021 mmu:20022 mmu:218832 mmu:231329 mmu:245841 mmu:26939 mmu:625405 mmu:64424 mmu:66136 mmu:66420 mmu:66491 mmu:67005 mmu:67065 mmu:67486 mmu:67710 mmu:69241 mmu:69833 mmu:69870 mmu:69920 mmu:70408 mmu:70428 mmu:74414 mmu:78929
- Nme5: Original kegg element: gene;174;mmu:171567 mmu:18102 mmu:18103 mmu:54369 mmu:56520 mmu:75533 mmu:79059
- Prim2: Original kegg element: gene;170;mmu:18968 mmu:18969 mmu:18971 mmu:18972 mmu:18973 mmu:18974 mmu:19075 mmu:19076 mmu:59001 mmu:66979 mmu:67967 mmu:69745
- Nme5: Original kegg element: gene;198;mmu:171567 mmu:18102 mmu:18103 mmu:54369 mmu:56520 mmu:75533 mmu:79059
- Entpd1: Original kegg element: gene;199;mmu:12495 mmu:215446 mmu:72090
- Pole2: Original kegg element: gene;170;mmu:18968 mmu:18969 mmu:18971 mmu:18972 mmu:18973 mmu:18974 mmu:19075 mmu:19076 mmu:59001 mmu:66979 mmu:67967 mmu:69745
- Pde7b: Original kegg element: gene;245;mmu:110385 mmu:110855 mmu:18573 mmu:18574 mmu:18575 mmu:18576 mmu:18577 mmu:18578 mmu:18582 mmu:18583 mmu:18584 mmu:18585 mmu:18587 mmu:18588 mmu:207728 mmu:218461 mmu:225600 mmu:238871 mmu:23984 mmu:241489 mmu:242202 mmu:29863 mmu:54611 mmu:78600
- Adk: Original kegg element: gene;183;mmu:11534
- Adcy5: Original kegg element: gene;297;mmu:104110 mmu:104111 mmu:11512 mmu:11513 mmu:11514 mmu:11515 mmu:210044 mmu:224129 mmu:271639 mmu:432530
- Pgm2 (Pgm1): Original kegg element: gene;431;mmu:66681 mmu:72157
- Pkm2: Original kegg element: gene;299;mmu:18746 mmu:18770
- Polr3gl: Original kegg element: gene;241;mmu:100043714 mmu:100046796 mmu:20016 mmu:20017 mmu:20018 mmu:20019 mmu:20020 mmu:20021 mmu:20022 mmu:218832 mmu:231329 mmu:245841 mmu:26939 mmu:625405 mmu:64424 mmu:66136 mmu:66420 mmu:66491 mmu:67005 mmu:67065 mmu:67486 mmu:67710 mmu:69241 mmu:69833 mmu:69870 mmu:69920 mmu:70408 mmu:70428 mmu:74414 mmu:78929
- Entpd4: Original kegg element: gene;205;mmu:12497 mmu:12499 mmu:67464 mmu:76025
- Nt5c3: Original kegg element: gene;239;mmu:103850 mmu:107569 mmu:230718 mmu:23959 mmu:50773 mmu:70881 mmu:76952
- Pkm2: Original kegg element: gene;298;mmu:18746 mmu:18770
- Polr2f: Original kegg element: gene;241;mmu:100043714 mmu:100046796 mmu:20016 mmu:20017 mmu:20018 mmu:20019 mmu:20020 mmu:20021 mmu:20022 mmu:218832 mmu:231329 mmu:245841 mmu:26939 mmu:625405 mmu:64424 mmu:66136 mmu:66420 mmu:66491 mmu:67005 mmu:67065 mmu:67486 mmu:67710 mmu:69241 mmu:69833 mmu:69870 mmu:69920 mmu:70408 mmu:70428 mmu:74414 mmu:78929
- Polr3a: Original kegg element: gene;241;mmu:100043714 mmu:100046796 mmu:20016 mmu:20017 mmu:20018 mmu:20019 mmu:20020 mmu:20021 mmu:20022 mmu:218832 mmu:231329 mmu:245841 mmu:26939 mmu:625405 mmu:64424 mmu:66136 mmu:66420 mmu:66491 mmu:67005 mmu:67065 mmu:67486 mmu:67710 mmu:69241 mmu:69833 mmu:69870 mmu:69920 mmu:70408 mmu:70428 mmu:74414 mmu:78929
- Npr1: Original kegg element: gene;243;mmu:14917 mmu:14918 mmu:14919 mmu:18160 mmu:230103 mmu:234889 mmu:239134 mmu:245650 mmu:54195 mmu:60596
- Ak4: Original kegg element: gene;285;mmu:11636 mmu:11637 mmu:11639 mmu:229949 mmu:78801
- Pnp: Original kegg element: gene;211;mmu:18950 mmu:667034
- Pgm1 (Pgm2): Original kegg element: gene;431;mmu:66681 mmu:72157
- Pde9a: Original kegg element: gene;245;mmu:110385 mmu:110855 mmu:18573 mmu:18574 mmu:18575 mmu:18576 mmu:18577 mmu:18578 mmu:18582 mmu:18583 mmu:18584 mmu:18585 mmu:18587 mmu:18588 mmu:207728 mmu:218461 mmu:225600 mmu:238871 mmu:23984 mmu:241489 mmu:242202 mmu:29863 mmu:54611 mmu:78600
- Cant1: Original kegg element: gene;205;mmu:12497 mmu:12499 mmu:67464 mmu:76025
- Adcy9: Original kegg element: gene;297;mmu:104110 mmu:104111 mmu:11512 mmu:11513 mmu:11514 mmu:11515 mmu:210044 mmu:224129 mmu:271639 mmu:432530
- Nt5c1b: Original kegg element: gene;215;mmu:103850 mmu:107569 mmu:230718 mmu:23959 mmu:50773 mmu:70881 mmu:76952
- Nt5c3: Original kegg element: gene;182;mmu:103850 mmu:107569 mmu:230718 mmu:23959 mmu:50773 mmu:70881 mmu:76952
- Nt5c: Original kegg element: gene;215;mmu:103850 mmu:107569 mmu:230718 mmu:23959 mmu:50773 mmu:70881 mmu:76952
- Nt5c: Original kegg element: gene;210;mmu:103850 mmu:107569 mmu:230718 mmu:23959 mmu:50773 mmu:70881 mmu:76952
- Entpd5: Original kegg element: gene;205;mmu:12497 mmu:12499 mmu:67464 mmu:76025
- Polr2c: Original kegg element: gene;241;mmu:100043714 mmu:100046796 mmu:20016 mmu:20017 mmu:20018 mmu:20019 mmu:20020 mmu:20021 mmu:20022 mmu:218832 mmu:231329 mmu:245841 mmu:26939 mmu:625405 mmu:64424 mmu:66136 mmu:66420 mmu:66491 mmu:67005 mmu:67065 mmu:67486 mmu:67710 mmu:69241 mmu:69833 mmu:69870 mmu:69920 mmu:70408 mmu:70428 mmu:74414 mmu:78929
- Adcy4: Original kegg element: gene;297;mmu:104110 mmu:104111 mmu:11512 mmu:11513 mmu:11514 mmu:11515 mmu:210044 mmu:224129 mmu:271639 mmu:432530
- Pnp: Original kegg element: gene;188;mmu:18950 mmu:667034
- Entpd8: Original kegg element: gene;171;mmu:12495 mmu:215446 mmu:72090
- Nt5c1a: Original kegg element: gene;210;mmu:103850 mmu:107569 mmu:230718 mmu:23959 mmu:50773 mmu:70881 mmu:76952
- Pde4b: Original kegg element: gene;245;mmu:110385 mmu:110855 mmu:18573 mmu:18574 mmu:18575 mmu:18576 mmu:18577 mmu:18578 mmu:18582 mmu:18583 mmu:18584 mmu:18585 mmu:18587 mmu:18588 mmu:207728 mmu:218461 mmu:225600 mmu:238871 mmu:23984 mmu:241489 mmu:242202 mmu:29863 mmu:54611 mmu:78600
- Nt5c1b: Original kegg element: gene;192;mmu:103850 mmu:107569 mmu:230718 mmu:23959 mmu:50773 mmu:70881 mmu:76952
- Entpd1: Original kegg element: gene;234;mmu:12495 mmu:215446 mmu:72090
- Entpd8: Original kegg element: gene;177;mmu:12495 mmu:215446 mmu:72090
- Pde1c: Original kegg element: gene;165;mmu:110385 mmu:18573 mmu:18574 mmu:18575 mmu:18576 mmu:18577 mmu:18578 mmu:18583 mmu:18584 mmu:207728 mmu:218461 mmu:238871 mmu:23984 mmu:241489 mmu:29863 mmu:54611
- Polr1e: Original kegg element: gene;241;mmu:100043714 mmu:100046796 mmu:20016 mmu:20017 mmu:20018 mmu:20019 mmu:20020 mmu:20021 mmu:20022 mmu:218832 mmu:231329 mmu:245841 mmu:26939 mmu:625405 mmu:64424 mmu:66136 mmu:66420 mmu:66491 mmu:67005 mmu:67065 mmu:67486 mmu:67710 mmu:69241 mmu:69833 mmu:69870 mmu:69920 mmu:70408 mmu:70428 mmu:74414 mmu:78929
- N6-(1,2-Dicarboxyethyl)-AMP: aka adenylosuccinate
- Adcy7: Original kegg element: gene;297;mmu:104110 mmu:104111 mmu:11512 mmu:11513 mmu:11514 mmu:11515 mmu:210044 mmu:224129 mmu:271639 mmu:432530
- Nt5c1a: Original kegg element: gene;215;mmu:103850 mmu:107569 mmu:230718 mmu:23959 mmu:50773 mmu:70881 mmu:76952
- Xdh: Original kegg element: gene;136;mmu:22436
- Pde2a: Original kegg element: gene;165;mmu:110385 mmu:18573 mmu:18574 mmu:18575 mmu:18576 mmu:18577 mmu:18578 mmu:18583 mmu:18584 mmu:207728 mmu:218461 mmu:238871 mmu:23984 mmu:241489 mmu:29863 mmu:54611
- Itpa: Original kegg element: gene;294;mmu:16434
- Znrd1 (Polr1h): Original kegg element: gene;241;mmu:100043714 mmu:100046796 mmu:20016 mmu:20017 mmu:20018 mmu:20019 mmu:20020 mmu:20021 mmu:20022 mmu:218832 mmu:231329 mmu:245841 mmu:26939 mmu:625405 mmu:64424 mmu:66136 mmu:66420 mmu:66491 mmu:67005 mmu:67065 mmu:67486 mmu:67710 mmu:69241 mmu:69833 mmu:69870 mmu:69920 mmu:70408 mmu:70428 mmu:74414 mmu:78929
- Polr2h: Original kegg element: gene;241;mmu:100043714 mmu:100046796 mmu:20016 mmu:20017 mmu:20018 mmu:20019 mmu:20020 mmu:20021 mmu:20022 mmu:218832 mmu:231329 mmu:245841 mmu:26939 mmu:625405 mmu:64424 mmu:66136 mmu:66420 mmu:66491 mmu:67005 mmu:67065 mmu:67486 mmu:67710 mmu:69241 mmu:69833 mmu:69870 mmu:69920 mmu:70408 mmu:70428 mmu:74414 mmu:78929
- Polr1a: Original kegg element: gene;241;mmu:100043714 mmu:100046796 mmu:20016 mmu:20017 mmu:20018 mmu:20019 mmu:20020 mmu:20021 mmu:20022 mmu:218832 mmu:231329 mmu:245841 mmu:26939 mmu:625405 mmu:64424 mmu:66136 mmu:66420 mmu:66491 mmu:67005 mmu:67065 mmu:67486 mmu:67710 mmu:69241 mmu:69833 mmu:69870 mmu:69920 mmu:70408 mmu:70428 mmu:74414 mmu:78929
- Prim2: Original kegg element: gene;244;mmu:18968 mmu:18969 mmu:18971 mmu:18972 mmu:18973 mmu:18974 mmu:19075 mmu:19076 mmu:59001 mmu:66979 mmu:67967 mmu:69745
- Nt5c: Original kegg element: gene;186;mmu:103850 mmu:107569 mmu:230718 mmu:23959 mmu:50773 mmu:70881 mmu:76952
- Ampd3: Original kegg element: gene;181;mmu:109674 mmu:11717 mmu:229665
- [Folate biosynthesis]: Original kegg element: map;253;path:mmu00790
- Entpd1: Original kegg element: gene;171;mmu:12495 mmu:215446 mmu:72090
- Adcy3: Original kegg element: gene;297;mmu:104110 mmu:104111 mmu:11512 mmu:11513 mmu:11514 mmu:11515 mmu:210044 mmu:224129 mmu:271639 mmu:432530
- Nt5c3: Original kegg element: gene;215;mmu:103850 mmu:107569 mmu:230718 mmu:23959 mmu:50773 mmu:70881 mmu:76952
- Adsl: Original kegg element: gene;179;mmu:11564
- Impdh1: Original kegg element: gene;201;mmu:100042069 mmu:23917 mmu:23918
- Pold2: Original kegg element: gene;244;mmu:18968 mmu:18969 mmu:18971 mmu:18972 mmu:18973 mmu:18974 mmu:19075 mmu:19076 mmu:59001 mmu:66979 mmu:67967 mmu:69745
- Nt5e: Original kegg element: gene;182;mmu:103850 mmu:107569 mmu:230718 mmu:23959 mmu:50773 mmu:70881 mmu:76952
- Nt5m: Original kegg element: gene;192;mmu:103850 mmu:107569 mmu:230718 mmu:23959 mmu:50773 mmu:70881 mmu:76952
- Polr3k: Original kegg element: gene;168;mmu:100043714 mmu:100046796 mmu:20016 mmu:20017 mmu:20018 mmu:20019 mmu:20020 mmu:20021 mmu:20022 mmu:218832 mmu:231329 mmu:245841 mmu:26939 mmu:625405 mmu:64424 mmu:66136 mmu:66420 mmu:66491 mmu:67005 mmu:67065 mmu:67486 mmu:67710 mmu:69241 mmu:69833 mmu:69870 mmu:69920 mmu:70408 mmu:70428 mmu:74414 mmu:78929
- Pde6c: Original kegg element: gene;245;mmu:110385 mmu:110855 mmu:18573 mmu:18574 mmu:18575 mmu:18576 mmu:18577 mmu:18578 mmu:18582 mmu:18583 mmu:18584 mmu:18585 mmu:18587 mmu:18588 mmu:207728 mmu:218461 mmu:225600 mmu:238871 mmu:23984 mmu:241489 mmu:242202 mmu:29863 mmu:54611 mmu:78600
- Pklr: Original kegg element: gene;310;mmu:18746 mmu:18770
- Pde10a: Original kegg element: gene;245;mmu:110385 mmu:110855 mmu:18573 mmu:18574 mmu:18575 mmu:18576 mmu:18577 mmu:18578 mmu:18582 mmu:18583 mmu:18584 mmu:18585 mmu:18587 mmu:18588 mmu:207728 mmu:218461 mmu:225600 mmu:238871 mmu:23984 mmu:241489 mmu:242202 mmu:29863 mmu:54611 mmu:78600
- Paics: Original kegg element: gene;161;mmu:67054
- Prps1l3: Original kegg element: gene;153;mmu:110639 mmu:19139 mmu:328099 mmu:75456
- Polr3e: Original kegg element: gene;168;mmu:100043714 mmu:100046796 mmu:20016 mmu:20017 mmu:20018 mmu:20019 mmu:20020 mmu:20021 mmu:20022 mmu:218832 mmu:231329 mmu:245841 mmu:26939 mmu:625405 mmu:64424 mmu:66136 mmu:66420 mmu:66491 mmu:67005 mmu:67065 mmu:67486 mmu:67710 mmu:69241 mmu:69833 mmu:69870 mmu:69920 mmu:70408 mmu:70428 mmu:74414 mmu:78929
- Entpd3: Original kegg element: gene;171;mmu:12495 mmu:215446 mmu:72090
- Polr3f: Original kegg element: gene;168;mmu:100043714 mmu:100046796 mmu:20016 mmu:20017 mmu:20018 mmu:20019 mmu:20020 mmu:20021 mmu:20022 mmu:218832 mmu:231329 mmu:245841 mmu:26939 mmu:625405 mmu:64424 mmu:66136 mmu:66420 mmu:66491 mmu:67005 mmu:67065 mmu:67486 mmu:67710 mmu:69241 mmu:69833 mmu:69870 mmu:69920 mmu:70408 mmu:70428 mmu:74414 mmu:78929
- Nme7: Original kegg element: gene;175;mmu:171567 mmu:18102 mmu:18103 mmu:54369 mmu:56520 mmu:75533 mmu:79059
- Pde3b: Original kegg element: gene;245;mmu:110385 mmu:110855 mmu:18573 mmu:18574 mmu:18575 mmu:18576 mmu:18577 mmu:18578 mmu:18582 mmu:18583 mmu:18584 mmu:18585 mmu:18587 mmu:18588 mmu:207728 mmu:218461 mmu:225600 mmu:238871 mmu:23984 mmu:241489 mmu:242202 mmu:29863 mmu:54611 mmu:78600
- Ak2: Original kegg element: gene;178;mmu:11636 mmu:11637 mmu:11639 mmu:229949 mmu:78801
- Polr3a: Original kegg element: gene;168;mmu:100043714 mmu:100046796 mmu:20016 mmu:20017 mmu:20018 mmu:20019 mmu:20020 mmu:20021 mmu:20022 mmu:218832 mmu:231329 mmu:245841 mmu:26939 mmu:625405 mmu:64424 mmu:66136 mmu:66420 mmu:66491 mmu:67005 mmu:67065 mmu:67486 mmu:67710 mmu:69241 mmu:69833 mmu:69870 mmu:69920 mmu:70408 mmu:70428 mmu:74414 mmu:78929
- Polr3b: Original kegg element: gene;168;mmu:100043714 mmu:100046796 mmu:20016 mmu:20017 mmu:20018 mmu:20019 mmu:20020 mmu:20021 mmu:20022 mmu:218832 mmu:231329 mmu:245841 mmu:26939 mmu:625405 mmu:64424 mmu:66136 mmu:66420 mmu:66491 mmu:67005 mmu:67065 mmu:67486 mmu:67710 mmu:69241 mmu:69833 mmu:69870 mmu:69920 mmu:70408 mmu:70428 mmu:74414 mmu:78929
- Adcy1: Original kegg element: gene;166;mmu:104110 mmu:104111 mmu:11512 mmu:11513 mmu:11514 mmu:11515 mmu:210044 mmu:224129 mmu:271639 mmu:432530
- Ppat: Original kegg element: gene;154;mmu:231327
- Polr2h: Original kegg element: gene;168;mmu:100043714 mmu:100046796 mmu:20016 mmu:20017 mmu:20018 mmu:20019 mmu:20020 mmu:20021 mmu:20022 mmu:218832 mmu:231329 mmu:245841 mmu:26939 mmu:625405 mmu:64424 mmu:66136 mmu:66420 mmu:66491 mmu:67005 mmu:67065 mmu:67486 mmu:67710 mmu:69241 mmu:69833 mmu:69870 mmu:69920 mmu:70408 mmu:70428 mmu:74414 mmu:78929
- Adcy4: Original kegg element: gene;166;mmu:104110 mmu:104111 mmu:11512 mmu:11513 mmu:11514 mmu:11515 mmu:210044 mmu:224129 mmu:271639 mmu:432530
- Entpd5: Original kegg element: gene;303;mmu:12497 mmu:12499 mmu:67464 mmu:76025
- Nt5e: Original kegg element: gene;210;mmu:103850 mmu:107569 mmu:230718 mmu:23959 mmu:50773 mmu:70881 mmu:76952
- Pold1: Original kegg element: gene;244;mmu:18968 mmu:18969 mmu:18971 mmu:18972 mmu:18973 mmu:18974 mmu:19075 mmu:19076 mmu:59001 mmu:66979 mmu:67967 mmu:69745
- Ampd2: Original kegg element: gene;181;mmu:109674 mmu:11717 mmu:229665
- Polr2e: Original kegg element: gene;241;mmu:100043714 mmu:100046796 mmu:20016 mmu:20017 mmu:20018 mmu:20019 mmu:20020 mmu:20021 mmu:20022 mmu:218832 mmu:231329 mmu:245841 mmu:26939 mmu:625405 mmu:64424 mmu:66136 mmu:66420 mmu:66491 mmu:67005 mmu:67065 mmu:67486 mmu:67710 mmu:69241 mmu:69833 mmu:69870 mmu:69920 mmu:70408 mmu:70428 mmu:74414 mmu:78929
- Nudt2: Original kegg element: gene;270;mmu:66401
- Adcy3: Original kegg element: gene;166;mmu:104110 mmu:104111 mmu:11512 mmu:11513 mmu:11514 mmu:11515 mmu:210044 mmu:224129 mmu:271639 mmu:432530
- Guk1: Original kegg element: gene;236;mmu:14923
- Pnpt1: Original kegg element: gene;233;mmu:71701
- Polr3d: Original kegg element: gene;168;mmu:100043714 mmu:100046796 mmu:20016 mmu:20017 mmu:20018 mmu:20019 mmu:20020 mmu:20021 mmu:20022 mmu:218832 mmu:231329 mmu:245841 mmu:26939 mmu:625405 mmu:64424 mmu:66136 mmu:66420 mmu:66491 mmu:67005 mmu:67065 mmu:67486 mmu:67710 mmu:69241 mmu:69833 mmu:69870 mmu:69920 mmu:70408 mmu:70428 mmu:74414 mmu:78929
- Nt5c1b: Original kegg element: gene;182;mmu:103850 mmu:107569 mmu:230718 mmu:23959 mmu:50773 mmu:70881 mmu:76952
- Polr2i: Original kegg element: gene;168;mmu:100043714 mmu:100046796 mmu:20016 mmu:20017 mmu:20018 mmu:20019 mmu:20020 mmu:20021 mmu:20022 mmu:218832 mmu:231329 mmu:245841 mmu:26939 mmu:625405 mmu:64424 mmu:66136 mmu:66420 mmu:66491 mmu:67005 mmu:67065 mmu:67486 mmu:67710 mmu:69241 mmu:69833 mmu:69870 mmu:69920 mmu:70408 mmu:70428 mmu:74414 mmu:78929
- [Histidine metabolism]: Original kegg element: map;151;path:mmu00340
- Gm10774: Original kegg element: gene;168;mmu:100043714 mmu:100046796 mmu:20016 mmu:20017 mmu:20018 mmu:20019 mmu:20020 mmu:20021 mmu:20022 mmu:218832 mmu:231329 mmu:245841 mmu:26939 mmu:625405 mmu:64424 mmu:66136 mmu:66420 mmu:66491 mmu:67005 mmu:67065 mmu:67486 mmu:67710 mmu:69241 mmu:69833 mmu:69870 mmu:69920 mmu:70408 mmu:70428 mmu:74414 mmu:78929
- Pde6h: Original kegg element: gene;245;mmu:110385 mmu:110855 mmu:18573 mmu:18574 mmu:18575 mmu:18576 mmu:18577 mmu:18578 mmu:18582 mmu:18583 mmu:18584 mmu:18585 mmu:18587 mmu:18588 mmu:207728 mmu:218461 mmu:225600 mmu:238871 mmu:23984 mmu:241489 mmu:242202 mmu:29863 mmu:54611 mmu:78600
- Nt5c3: Original kegg element: gene;210;mmu:103850 mmu:107569 mmu:230718 mmu:23959 mmu:50773 mmu:70881 mmu:76952
- Polr2b: Original kegg element: gene;241;mmu:100043714 mmu:100046796 mmu:20016 mmu:20017 mmu:20018 mmu:20019 mmu:20020 mmu:20021 mmu:20022 mmu:218832 mmu:231329 mmu:245841 mmu:26939 mmu:625405 mmu:64424 mmu:66136 mmu:66420 mmu:66491 mmu:67005 mmu:67065 mmu:67486 mmu:67710 mmu:69241 mmu:69833 mmu:69870 mmu:69920 mmu:70408 mmu:70428 mmu:74414 mmu:78929
- Adcy7: Original kegg element: gene;166;mmu:104110 mmu:104111 mmu:11512 mmu:11513 mmu:11514 mmu:11515 mmu:210044 mmu:224129 mmu:271639 mmu:432530
- Polr2g: Original kegg element: gene;168;mmu:100043714 mmu:100046796 mmu:20016 mmu:20017 mmu:20018 mmu:20019 mmu:20020 mmu:20021 mmu:20022 mmu:218832 mmu:231329 mmu:245841 mmu:26939 mmu:625405 mmu:64424 mmu:66136 mmu:66420 mmu:66491 mmu:67005 mmu:67065 mmu:67486 mmu:67710 mmu:69241 mmu:69833 mmu:69870 mmu:69920 mmu:70408 mmu:70428 mmu:74414 mmu:78929
- Adcy10: Original kegg element: gene;166;mmu:104110 mmu:104111 mmu:11512 mmu:11513 mmu:11514 mmu:11515 mmu:210044 mmu:224129 mmu:271639 mmu:432530
- Pde6b: Original kegg element: gene;245;mmu:110385 mmu:110855 mmu:18573 mmu:18574 mmu:18575 mmu:18576 mmu:18577 mmu:18578 mmu:18582 mmu:18583 mmu:18584 mmu:18585 mmu:18587 mmu:18588 mmu:207728 mmu:218461 mmu:225600 mmu:238871 mmu:23984 mmu:241489 mmu:242202 mmu:29863 mmu:54611 mmu:78600
- Pde7b: Original kegg element: gene;165;mmu:110385 mmu:18573 mmu:18574 mmu:18575 mmu:18576 mmu:18577 mmu:18578 mmu:18583 mmu:18584 mmu:207728 mmu:218461 mmu:238871 mmu:23984 mmu:241489 mmu:29863 mmu:54611
- Polr3d: Original kegg element: gene;241;mmu:100043714 mmu:100046796 mmu:20016 mmu:20017 mmu:20018 mmu:20019 mmu:20020 mmu:20021 mmu:20022 mmu:218832 mmu:231329 mmu:245841 mmu:26939 mmu:625405 mmu:64424 mmu:66136 mmu:66420 mmu:66491 mmu:67005 mmu:67065 mmu:67486 mmu:67710 mmu:69241 mmu:69833 mmu:69870 mmu:69920 mmu:70408 mmu:70428 mmu:74414 mmu:78929
- Papss1: Original kegg element: gene;250;mmu:23971 mmu:23972
- Adcy6: Original kegg element: gene;166;mmu:104110 mmu:104111 mmu:11512 mmu:11513 mmu:11514 mmu:11515 mmu:210044 mmu:224129 mmu:271639 mmu:432530
- Atic: Original kegg element: gene;159;mmu:108147
- Pde11a: Original kegg element: gene;165;mmu:110385 mmu:18573 mmu:18574 mmu:18575 mmu:18576 mmu:18577 mmu:18578 mmu:18583 mmu:18584 mmu:207728 mmu:218461 mmu:238871 mmu:23984 mmu:241489 mmu:29863 mmu:54611
- Nudt9: Original kegg element: gene;280;mmu:53893 mmu:66358 mmu:74167
- Pfas: Original kegg element: gene;257;mmu:237823
- Nme2: Original kegg element: gene;198;mmu:171567 mmu:18102 mmu:18103 mmu:54369 mmu:56520 mmu:75533 mmu:79059
- Entpd4b: Original kegg element: gene;303;mmu:12497 mmu:12499 mmu:67464 mmu:76025
- Hddc3: Original kegg element: gene;231;mmu:229589
References:
- J.G. Salway (2017) Metabolism at a Glance Wiley Blackwell. ISBN 978-0-470-67471-0